Relations of Homo sapiens PRKG2 in HumanCyc, through Pathway Commons
These relations were computed from reaction records, so a cited paper may support only one of the underlying steps.

PRKG2 catalyses a step that follows the step catalysed by OGA [PMID 11788610].